Ortholog: BTB/POZ domain-containing protein 10
KEGG ortholog K10482
Symbol: BTBD10

## Functional classification
  KEGG Orthology (KO) > Brite Hierarchies > Protein families: genetic information processing > Ubiquitin system
  Ubiquitin system > Ubiquitin ligases (E3) > Multi subunit Ring-finger type E3 > Cul3 complex > Adoptor and target recognizing subunit (BTB)

## Genes in model organisms
  Homo sapiens (human): BTBD10
  Mus musculus (house mouse): Btbd10
  Caenorhabditis elegans (nematode): btbd-10
  Rattus norvegicus (rat): Btbd10
  Danio rerio (zebrafish): btbd10b, btbd10a

## References
  Chen J et al. Molecular cloning and characterization of a novel human BTB domain-containing gene, BTBD10, which is down-regulated in glioma. Gene 340:61-9 (2004) PMID:15556295
